# RIG-I-IRF7/3 signaling pathway
KEGG network element N00469, Homo sapiens
Type: Reference

[Definition]
RNA -> RIGI -> MAVS -> TRAF3 -> (TANK+NAP1+SINTBAD) -> (TBK1+IKBKE) -> (IRF7,IRF3) => (IFNA,IFNB1)

[Steps]
(1) RNA activates RIGI.
(2) RIGI activates MAVS.
(3) MAVS activates TRAF3.
(4) TRAF3 activates (TANK+NAP1+SINTBAD) (TANK+AZI2+TBKBP1).
(5) (TANK+NAP1+SINTBAD) activates (TBK1+IKBKE).
(6) (TBK1+IKBKE) activates (IRF7,IRF3).
(7) (IRF7,IRF3) induces expression of (IFNA,IFNB1) (((IFNA1, IFNA2, IFNA4, IFNA5, IFNA6, IFNA7, IFNA8, IFNA10, IFNA13, IFNA14, IFNA16, IFNA17, IFNA21), IFNB1)).

[Metabolites]
* RNA (C00046)

[Genes]
* RIGI; RNA sensor RIG-I (GeneID 23586)
* MAVS; mitochondrial antiviral signaling protein (GeneID 57506)
* TRAF3; TNF receptor associated factor 3 (GeneID 7187)
* TANK; TRAF family member associated NFKB activator (GeneID 10010)
* AZI2; 5-azacytidine induced 2 (GeneID 64343)
* TBKBP1; TBK1 binding protein 1 (GeneID 9755)
* TBK1; TANK binding kinase 1 (GeneID 29110)
* IKBKE; inhibitor of nuclear factor kappa B kinase subunit epsilon (GeneID 9641)
* IRF7; interferon regulatory factor 7 (GeneID 3665)
* IRF3; interferon regulatory factor 3 (GeneID 3661)
* IFNA1; interferon alpha 1 (GeneID 3439)
* IFNA2; interferon alpha 2 (GeneID 3440)
* IFNA4; interferon alpha 4 (GeneID 3441)
* IFNA5; interferon alpha 5 (GeneID 3442)
* IFNA6; interferon alpha 6 (GeneID 3443)
* IFNA7; interferon alpha 7 (GeneID 3444)
* IFNA8; interferon alpha 8 (GeneID 3445)
* IFNA10; interferon alpha 10 (GeneID 3446)
* IFNA13; interferon alpha 13 (GeneID 3447)
* IFNA14; interferon alpha 14 (GeneID 3448)
* IFNA16; interferon alpha 16 (GeneID 3449)
* IFNA17; interferon alpha 17 (GeneID 3451)
* IFNA21; interferon alpha 21 (GeneID 3452)
* IFNB1; interferon beta 1 (GeneID 3456)

[Network maps]
* RLR signaling (nt06519)
* Hepatocellular carcinoma (nt06263)
* Hepatitis B virus (HBV) (nt06162)
* Hepatitis C virus (HCV) (nt06163)
* SARS coronavirus 2 (SARS-CoV-2) (nt06171)
* Influenza A virus (IAV) (nt06170)
* Measles virus (MV) (nt06169)
* Herpes simplex virus 1 (HSV-1) (nt06168)
* Epstein-Barr virus (EBV) (nt06165)

[Pathways]
* RIG-I-like receptor signaling pathway (hsa04622)

[References]
* Takeuchi O and Akira S. MDA5/RIG-I and virus recognition. Curr Opin Immunol 20:17-22 (2008) doi:10.1016/j.coi.2008.01.002
* Xie P. TRAF molecules in cell signaling and in human diseases. J Mol Signal 8:7 (2013) doi:10.1186/1750-2187-8-7
* Kumar H et al. Pathogen recognition in the innate immune response. Biochem J 420:1-16 (2009) doi:10.1042/BJ20090272
* Kawai T and Akira S. Regulation of innate immune signalling pathways by the tripartite motif (TRIM) family proteins. EMBO Mol Med 3:513-27 (2011) doi:10.1002/emmm.201100160
